Reaction: H+ + NADPH + 2,3-Hexanedione <-> Unknown + NADP+ (SABIO-RK)
MetaNetX Reaction: MNXR133645

Canis familiaris: trans-1,2-dihydrobenzene-1,2-diol dehydrogenase (EC 1.3.1.20), DHDH (Q9TV68). Source: Purification and characterization of dimeric dihydrodiol dehydrogenase from dog liver (PMID 7852295).
  - 2,3-Hexanedione + H+ + NADPH => NADP+ + Unknown; tissue liver; rate law Michaelis-Menten; pH 7.5, 25 °C; concentration(NADPH) 0.0001 M, Km(2,3-Hexanedione) 0.0011 M, Vmax/Km(2,3-Hexanedione) 0.07833 l g^-1 s^-1, Vmax 8.533e-05 mol s^-1 g^-1